# ArgR regulon

Organism: Kocuria rhizophila DC2201
Source: RegPrecise 3
Regulator type: Transcription factor
Regulation mode: repressor (activator)
Size: 8 genes in 2 operons
Method: comparative genomics reconstruction; positions are relative to the first gene's start codon

Regulated operons:
- argG-argH. Site: GTGTATAGTCATGCAT at -74 (score 5). Genes: argG (KRH_15490): Argininosuccinate synthase (EC 6.3.4.5); argH (KRH_15480): Argininosuccinate lyase (EC 4.3.2.1).
- argC-argJ-argB-argD-argF-argR. Sites: ATGAATAACTATTTAC at -37 (score 3.8); CTGCATAGTCATGCGC at -17 (score 4.9). Genes: argC (KRH_15570): N-acetyl-gamma-glutamyl-phosphate reductase (EC 1.2.1.38); argJ (KRH_15560): Glutamate N-acetyltransferase (EC 2.3.1.35) / N-acetylglutamate synthase (EC 2.3.1.1); argB (KRH_15550): Acetylglutamate kinase (EC 2.7.2.8); argD (KRH_15540): Acetylornithine aminotransferase (EC 2.6.1.11) / N-succinyl-L,L-diaminopimelate aminotransferase (EC 2.6.1.17); argF (KRH_15530): Ornithine carbamoyltransferase (EC 2.1.3.3); argR (KRH_15520): Arginine metabolism transcriptional regulator ArgR, ArgR family.

Biological process: Arginine biosynthesis
Effector: Arginine
Regulator family: ArgR
Regulator locus tag: KRH_15520
Regulog: ArgR - Micrococcineae
